Equation: 4-O-{[(2R)-1-glycerylphospho](n)-(2R)-1-glycerylphospho}-N-acetyl-beta-D-mannosaminyl-(1->4)-N-acetyl-alpha-D-glucosaminyl undecaprenyl diphosphate + n UDP-alpha-D-glucose = 4-O-{[(2R)-2-alpha-D-glucosyl-1-glycerylphospho](n)-(2R)-1-glycerylphospho}-N-acetyl-beta-D-mannosaminyl-(1->4)-N-acetyl-alpha-D-glucosaminyl undecaprenyl diphosphate + n UDP + n H(+)
Left side:
- 4-O-{[(2R)-1-glycerylphospho](n)-(2R)-1-glycerylphospho}-N-acetyl-beta-D-mannosaminyl-(1->4)-N-acetyl-alpha-D-glucosaminyl undecaprenyl diphosphate: POLYMER:12597; formula C74H122N2O22P3(C3H6O5P)n, charge (-3)(-1)n; polymer of CHEBI:132224
- n x UDP-alpha-D-glucose [UDP-α-D-glucose(2−)]: CHEBI:58885; formula C15H22N2O17P2, charge -2; SMILES O=c1ccn([C@@H]2O[C@H](COP(=O)([O-])OP(=O)([O-])O[C@H]3O[C@H](CO)[C@@H](O)[C@H](O)[C@H]3O)[C@@H](O)[C@H]2O)c(=O)[nH]1
Right side:
- 4-O-{[(2R)-2-alpha-D-glucosyl-1-glycerylphospho](n)-(2R)-1-glycerylphospho}-N-acetyl-beta-D-mannosaminyl-(1->4)-N-acetyl-alpha-D-glucosaminyl undecaprenyl diphosphate: POLYMER:12614; formula C74H122N2O22P3(C9H16O10P)n, charge (-3)(-1)n; polymer of CHEBI:132356
- n x UDP [UDP(3−)]: CHEBI:58223; formula C9H11N2O12P2, charge -3; SMILES O=c1ccn([C@@H]2O[C@H](COP(=O)([O-])OP(=O)([O-])[O-])[C@@H](O)[C@H]2O)c(=O)[nH]1
- n x H(+) [hydron]: CHEBI:15378; formula H, charge 1; SMILES [H+]
Status: approved, chemically balanced.

Enzymes curated in Swiss-Prot (1 proteins, 1 organisms):
- Bacillus subtilis (strain 168): tagE (P13484; experimental; PMID:21558268)

Literature: PMID:14245359, PMID:21558268, PMID:1906926

Enzyme classification: EC 2.4.1.52, poly(glycerol-phosphate) alpha-glucosyltransferase
Gene Ontology function: GO:0047265 poly(glycerol-phosphate) alpha-glucosyltransferase activity
Cross-references: MetaCyc TEICHOICSYN5-RXN; KEGG R04041
Rhea entry RHEA:15845.
